4-amino-2-(methanethioyl)-5-oxo-3-sulfanylpyrrolidine-2-carboxylate (cpd32533) in ModelSEED biochemistry

formula C6H7N2O3S2, charge -1, mass 220.261; SMILES [NH3+]C1C(=O)NC(C=S)(C(=O)[O-])C1[S-]; InChIKey HMFSLSIWMRHWGY-UHFFFAOYSA-M

MetaCyc CPD-18203

Formed in:
- H2O + 4N-2mthio-5oxo-3Spyrrolidine-2-COOH-HlmE <=> H+ + ACP + 4-amino-2-(methanethioyl)-5-oxo-3-sulfanylpyrrolidine-2-carboxylate (rxn40987)
Consumed in:
- 4-amino-2-(methanethioyl)-5-oxo-3-sulfanylpyrrolidine-2-carboxylate => CO2 + (5E)-3-amino-4-sulfanyl-5-(sulfanylmethylidene)pyrrolidin-2-one (rxn43731)